# (S)-malate:quinone oxidoreductase
KEGG reaction R00361

Equation
(S)-Malate + Quinone <=> Oxaloacetate + Hydroquinone

Compounds
  Oxaloacetate (C00036, C4H4O5)
  (S)-Malate (C00149, C4H6O5)
  Quinone (C15602)
  Hydroquinone (C15603)

Substrate-product pairs
  Oxaloacetate / (S)-Malate (RC00031)

Pathways
  Citrate cycle (TCA cycle) (map00020)
  Metabolic pathways (map01100)
  Biosynthesis of secondary metabolites (map01110)
  Microbial metabolism in diverse environments (map01120)
  Carbon metabolism (map01200)

Modules
  Citrate cycle (TCA cycle, Krebs cycle) (M00009)
  Citrate cycle, second carbon oxidation, 2-oxoglutarate => oxaloacetate (M00011)
  Methylcitrate cycle (M00982)

Enzymes
  1.1.99.17 Transferred to (EC 1.1.5.4)

Orthologs
  malate dehydrogenase (quinone) (mqo, K00116): E. coli mqo

Cross-references
  RHEA: 46015
